Possible Homo sapiens genes, matched automatically to the figure's text: ACTA1, ACTG1, ACTC1, ROCK2, ACTA2, ACTB, ROCK1, WDTC1, SLC25A16, ACTG2

Caption: Inhibitors to specific mechanical and metabolic pathways. Experimentally proven reversal agents exist for inhibitors of the electron transport chain like rotenone (succinate), antimycin A (TMPD, ascorbate), oligomycin (FCCP), and cyanide (glucose). 2-Deoxyglucose competitively inhibits the production of glucose via the glycolytic pathway. Y-27632 and ML-7 act to inhibit the actin–myosin contraction machinery.
Paper: Platelet biomechanics, platelet bioenergetics, and applications to clinical practice and translational research. Mitchell J. George, et al. Platelets. 2018 Jul;29(5):431-439. PMC6323006, Figure 2
Pathway figure: Inhibitors to specific mechanical and metabolic pathways
